2 a 1-acyl-sn-glycerol = glycerol + a 1,2-diacyl-sn-glycerol
Rhea reaction RHEA:39851

Participants:
- 2 x a 1-acyl-sn-glycerol [1-acyl-sn-glycerol]: CHEBI:64683; formula C4H7O4R, charge 0; SMILES *C(=O)OC[C@@H](O)CO
- glycerol: CHEBI:17754; formula C3H8O3, charge 0; SMILES OCC(O)CO
- a 1,2-diacyl-sn-glycerol [1,2-diacyl-sn-glycerol]: CHEBI:17815; formula C5H6O5R2, charge 0; SMILES [1*]C(=O)OC[C@H](CO)OC([2*])=O
Reaction SMILES (left to right): *C(=O)OC[C@@H](O)CO.*C(=O)OC[C@@H](O)CO>>OCC(O)CO.[1*]C(=O)OC[C@H](CO)OC([2*])=O
Status: approved, chemically balanced.
Specific form of: 2 a 1-acylglycerol = a 1,2-diacylglycerol + glycerol (RHEA:44432)
